runx2a (ZFIN:ZDB-GENE-040629-3)
GO-CAM causal activity model. Organism: Danio rerio.

Annotated activities:
- runx2a has DNA-binding transcription factor activity [PMID 15261836]